# References for The Mitotic Driver, Wtf (Wtf) Family (TC 9.B.459)

Bravo Núñez, M.A., I.M. Sabbarini, L.E. Eide, R.L. Unckless, and S.E. Zanders. (2020). Atypical meiosis can be adaptive in outcrossed due to meiotic drivers. Elife 9:.
Nuckolls, N.L., A.C. Mok, J.J. Lange, K. Yi, T.S. Kandola, A.M. Hunn, S. McCroskey, J.L. Snyder, M.A. Bravo Núñez, M. McClain, S.A. McKinney, C. Wood, R. Halfmann, and S.E. Zanders. (2020). The meiotic driver utilizes controlled protein aggregation to generate selective cell death. Elife 9:.
Nuckolls, N.L., M.A. Bravo Núñez, M.T. Eickbush, J.M. Young, J.J. Lange, J.S. Yu, G.R. Smith, S.L. Jaspersen, H.S. Malik, and S.E. Zanders. (2017). genes are prolific dual poison-antidote meiotic drivers. Elife 6:.
Zheng, J.X., T.Y. Du, G.C. Shao, Z.H. Ma, Z.D. Jiang, W. Hu, F. Suo, W. He, M.Q. Dong, and L.L. Du. (2023). Ubiquitination-mediated Golgi-to-endosome sorting determines the toxin-antidote duality of fission yeast wtf meiotic drivers. Nat Commun 14: 8334.